Relations of Homo sapiens PTPMT1 in PathBank, through Pathway Commons
These relations were computed from reaction records, so a cited paper may support only one of the underlying steps.

PTPMT1 catalyses a step that follows the step catalysed by PGS1 [PMID 14702039, 21641550].